Organism: Homo sapiens

Receptors in cell-cell communication lists:
IL1R1 (Interleukin-1 receptor type 1): listed by Qiao 2014

Ligand: IL38